OR10A6: pathway-derived functional interactions
Reactome functional interaction network. Organism: Homo sapiens.

OR10A6 is functionally linked, without direction, to [same complex, shared input] GNAL, GNB1, GNG13.